Mechanisms of GLP-1RAs regarding the COPD and clinical outcomes
GLP-1RAs: antidiabetic drug crossover—new hope for chronic inflammatory airway diseases. Yinan Chen, et al. Respir Res. 2026 Feb 16;27(NA). PMC13014972, F4

Potential mechanisms of GLP-1RAs regarding the COPD and clinical outcomes. GLP-1RAs improve disease progression through multiple pathways: suppressing the release of inflammatory factors; modulating the protease/antiprotease balance; inhibiting the proliferation and migration of airway smooth muscle cells (ASMCs); and restoring airway barrier function while reducing mucus secretion via FOXA2 activation. ABCA1: ATP-binding cassette transporter A1; ASMC: Airway Smooth Muscle Cell; GM-CSF: Granulocyte–macrophage colony-stimulating factor; MMPs: Matrix Metalloproteinases; NE: Neutrophil Elastase; TIMPs: Tissue Inhibitors of Metalloproteinases. Orange arrow: positive regulation, Black upward arrow: upregulation of inflammatory and cytokine/protein expression, Black downward arrow: downregulation of inflammatory and cytokine/protein expression. Created with biorender.com

Automatic matches of the figure's words to Homo sapiens gene names (unchecked): IL6, ABCA1, FOXA2, EGFR, MMP19, MMP12, MMP1
